Swine acute diarrhoea syndrome coronavirus (SADS-CoV) Nsp5 antagonizes type I interferon signaling by cleaving DCP1A
Swine acute diarrhoea syndrome coronavirus (SADS-CoV) Nsp5 antagonizes type I interferon signaling by cleaving DCP1A. Hai-xin Huang, et al. Front Immunol. 2023;14:1196031. PMC10239798, F7

SADS-CoV nsp5 interferes with the innate immune response by directly cleaving DCP1A. SADS-CoV nsp5 antagonizes the type I interferon signaling pathway; the schematic was drawn using the Biorender website (https://www.biorender.com). SADS-CoV infects swine cells and releases its genome into the cytoplasm to produce nsp5 protein, which binds to DCP1A and cleaves it, inhibiting the activation of downstream molecules IRF3, NF-κB, STAT1, and STAT2, thereby reducing the production of type I IFN and inflammatory cytokines in the cells.

Possible Homo sapiens genes, matched automatically to the figure's text: IRF3, DCP1A, STAT1, STAT2
